Drug: Vanillin (NF)
KEGG drug D00091

Properties
  Formula: C8H8O3
  Exact mass: 152.0473
  Mol weight: 152.15

Efficacy
  Pharmaceutic aid (flavor)

Comment
  Same as: C00755

Cross-references
  CAS: 121-33-5
  PubChem: 7847159
  PDB-CCD: V55[PDBj]
  LigandBox: D00091
  NIKKAJI: J2.923H
